MNXR160109: Very long O-antigen consisting of 100 repeat units group O:7 to lipopolysaccharide ligase

Reaction: Periplasmic lipopolysaccharide group O:7 with a very long O antigen polysaccharide + undecaprenyl diphosphate = Periplasmic O antigen group O:7 polysaccharide with a very long chain length (100 repeat units) + Core oligosaccharide lipid A
Not balanced or not checked.
Compounds:
- Periplasmic lipopolysaccharide group O:7 with a very long O antigen polysaccharide (MNXM1092199; biggM:LPS7_VL)
- undecaprenyl diphosphate (MNXM1364680; chebi:53042), C55H92O7P2, charge 0, SMILES CC(C)=CCCC(C)=CCCC(C)=CCCC(C)=CCCC(C)=CCCC(C)=CCCC(C)=CCCC(C)=CCCC(C)=CCCC(C)=CCCC(C)=CCOP(=O)(O)OP(=O)(O)O
- Periplasmic O antigen group O:7 polysaccharide with a very long chain length (100 repeat units) (MNXM1092407; biggM:OA7_VL)
- Core oligosaccharide lipid A (MNXM47647; biggM:colipa), C176H307N2O100P4, charge -7, SMILES CCCCCCCCCCCCCC(=O)OC(CCCCCCCCCCC)CC(=O)OC1C(NC(=O)CC(CCCCCCCCCCC)OC(=O)CCCCCCCCCCC)C(OCC2OC(OP(=O)([O-])O)C(NC(=O)CC(O)CCCCCCCCCCC)C(OC(=O)CC(O)CCCCCCCCCCC)C2O)OC(COC2(C(=O)[O-])CC(OC3(C(=O)[O-])CC(OC4(C(=O)[O-])CC(O)C(O)C(C(O)CO)O4)C(OC4OC(C)C(O)C(O)C4O)C(C(O)CO)O3)C(OC3OC(C(O)CO)C(OP(=O)([O-])O)C(OC4OC(C(O)COC5OC(C(O)CO)C(O)C(O)C5O)C(OP(=O)([O-])O)C(OC5OC(COC6OC(CO)C(O)C(O)C6O)C(O)C(OC6OC(CO)C(O)C(O)C6OC6OC(COC7OC(C(O)CO)C(O)C(O)C7O)C(O)C(O)C6O)C5O)C4O)C3O)C(C(O)CO)O2)C1OP(=O)([O-])O

The same reaction in each source database:
- BiGG OA7LVL (Very long O-antigen consisting of 100 repeat units group O:7 to lipopolysaccharide ligase): H+ + Undecaprenyl diphosphate + Periplasmic lipopolysaccharide group O:7 with a very long O antigen polysaccharide = Core oligosaccharide lipid A + Periplasmic O antigen group O:7 polysaccharide with a very long chain length (100 repeat units)
